DEFA5 (Homo sapiens): relations recorded in Comparative Toxicogenomics Database

DEFA5 is affected by 2,3,7,8-tetrachlorodibenzodioxine [PMID 21296121]; Resveratrol [PMID 23557933]; benzo[a]pyrene [PMID 27901495]; clothianidin [PMID 31626844]; copper(II) sulfate [PMID 19549813]; entinostat [PMID 27188386]; paracetamol [PMID 26690555].